MNXR184486: reaction in the MetaNetX namespace

Reaction: PMF (MNXM01) [side 1] + thiamine triphosphate (MNXM1341) [side 1] + H2O (WATER) [side 1] = PMF (MNXM01) [side 2] + H(+) (MNXM1) [side 1] + thiamine diphosphate (MNXM256) [side 1] + phosphate (MNXM9) [side 1]
Mass and charge balanced. Transport between compartments.
Compounds:
- PMF (MNXM01; mnx:PMF), H, charge 1, SMILES [H+]
- thiamine triphosphate (MNXM1341; chebi:58938), C12H16N4O10P3S, charge -3, SMILES CC1=NC(N)=C(C[N+]2=CSC(CCOP(=O)([O-])OP(=O)([O-])OP(=O)([O-])[O-])=C2C)C=N1
- H2O (WATER; mnx:WATER), H2O, charge 0, SMILES [H]O[H]
- H(+) (MNXM1; mnx:PROTON), H, charge 1, SMILES [H+]
- thiamine diphosphate (MNXM256; chebi:58937), C12H16N4O7P2S, charge -2, SMILES CC1=NC(N)=C(C[N+]2=CSC(CCOP(=O)([O-])OP(=O)([O-])[O-])=C2C)C=N1
- phosphate (MNXM9; chebi:43474), HO4P, charge -2, SMILES [H]OP(=O)([O-])[O-]

The same reaction in each source database:
- ModelSEED rxn42210: Phosphate [inside] + TPP [inside] + H+ [outside] = H2O [inside] + Thiamin triphosphate [inside]
